Pathway figure: Initiation and activation of inflammasome of NLRP3, and the production process of IFN-I
Paper: Exploring novel markers for coronary heart disease associated with systemic lupus erythematosus: A review. Linping Du, et al. Medicine (Baltimore). 2024 Dec 13;103(50). PMC11651451, F3
Text mining of the figure suggests these Homo sapiens genes: TNF, NLRP3, IRF7, IRF3

Caption: The initiation and activation of inflammasome of NLRP3, and the production process of IFN-I. Specific PRRS (such as LPS, IL-1, and TNF-α) activate the NF-κB signaling pathway by recognizing PAMPs, and the body’s own DNA or RNA by recognizing DAMPs. Activation of NF-κB signaling causes NLRP3, pro-IL-1β, and pro-IL-18 to upregulate and activate NLRP3 inflammasome assembly, recruiting and activating pro-caspase-1. Activated caspase-1 cleaves the pro-inflammatory cytokines pro-IL-1β and pro-IL-18 into mature IL-1β and IL-18. RNA or DNA can also turn on the downstream MyD88, which increases the expression of IRF-3 and IRF-7 leading to IFN-I production, and IFN-1 prompts macrophages to become foam cells. DAMPs = damage-associated molecular patterns, IFN-I = type I interferon, IL-1β = interleukin-1β, IL-18 = interleukin-18, IL-1 = interleukin-1, IRF-3 = interferon regulatory factors-3, IRF-7 = interferon regulatory factors-7, LPS = lipopolysaccharide, MyD88 = myeloid differentiation factor 88, NF-Κb = nuclear factor kappa-B, NLRP3 = NLR family Pyrin domain-containing protein 3, PAMPs = pathogen-associated molecular patterns, PRRS = pattern recognition receptors, Pro-IL-1β = pro-interleukin-1β, Pro-IL-18 = pro-interleukin-18, TNF-α = tumor necrosis factor-α
